Curated chemical-gene interactions, Comparative Toxicogenomics Database
Organism: Rattus norvegicus

The compound results in increased activity of protein:
- Cat (PMID 20709041)

The compound results in increased expression of protein:
- Ins1 (PMID 19695236)

Compound: eremanthin (MeSH C002601)
